# Aromatic L-Aminoacid Decarboxylase Deficiency (SMP0000170, PW000090)

Organism: Homo sapiens
Category: Metabolite Pathway / Disease

## Summary
Aromatic L-Aminoacid Decarboxylase Deficiency (DOPA decarboxylase; DDC) is an autosomal recessive disease caused by a mutation in the DDC gene which codes for aromatic-L-aminoacid decarboxylase. A deficiency in this enzyme results in accumulation of 3-methoxytyrosine, 5-hydroxy-L-tryptophan, and L-Dopa in plasma, spinal fluid, and urine; 3-methoxytyramine and dopamine in urine. It also results in decreased concentrations of homovanillic acid, S-adenosylmethionine, and 5-hydroxytryptophol in spinal fluid; and epinephrine, norepinephrine in plasma. Symptoms include temperature instability, hypotonia, mental and motor retardation, and cerebral atrophy.

## Proteins
Tyrosine 3-monooxygenase (TH, P07101); Phenylethanolamine N-methyltransferase (PNMT, P11086); Aromatic-L-amino-acid decarboxylase (DDC, P20711)

## Metabolites
Ascorbic acid; Carbon dioxide; Dehydroascorbic acid; Dihydrobiopterin; Dopamine; Epinephrine; L-Dopa; L-Tyrosine; Norepinephrine; Oxygen; S-Adenosylhomocysteine; S-Adenosylmethionine; Sapropterin; Water

## Steps
1. Sapropterin + Oxygen + L-Tyrosine => L-Dopa + Dihydrobiopterin + Water; catalysed by Tyrosine 3-monooxygenase (TH); EC 1.14.16.2; in Cytosol
2. L-Dopa => Carbon dioxide + Dopamine; catalysed by Aromatic-L-amino-acid decarboxylase (DDC); EC 4.1.1.28; in Cytosol
3. Ascorbic acid + Oxygen + Dopamine => Norepinephrine + Dehydroascorbic acid + Water; in Cytosol
4. Norepinephrine + S-Adenosylmethionine => S-Adenosylhomocysteine + Epinephrine; catalysed by Phenylethanolamine N-methyltransferase (PNMT); EC 2.1.1.28; in Cytosol
5. Transport: Epinephrine => Epinephrine [Cytosol]
6. Transport: Epinephrine => Epinephrine

## Linked pathways
Sympathetic Nervous System via Epinephrine; Parasympathetic Nervous System via Epinephrine

## References
PMID 17240182, PMID 12891654, PMID 15079002, PMID 20505134, PMID 23275025, PMID 24925409, PMID 2887169, PMID 2882428, PMID 2888085, PMID 2590185, PMID 1612608, PMID 1540578, PMID 10490716, PMID 15164053